# Guanylate kinase (gmk, b3648, UniProt P60546); also called GMP kinase

Organism: Escherichia coli K-12 MG1655
EC: 2.7.4.8
Location: Cytoplasm
General function: Involved in protein binding
Specific function: Essential for recycling GMP and indirectly, cGMP

## Pathways
purine nucleotides de novo biosynthesis (PW000910); purine nucleotides de novo biosynthesis 1435709748 (PW000960); purine nucleotides de novo biosynthesis 2 (PW002033)

## Metabolites
2'-Deoxyguanosine 5'-monophosphate; Adenosine triphosphate; ADP; dGDP; Guanosine diphosphate; Guanosine monophosphate

## Gene Ontology
Function: catalytic activity; guanylate kinase activity; phosphotransferase activity, phosphate group as acceptor; transferase activity; transferase activity, transferring phosphorus-containing groups
Process: cellular nitrogen compound metabolic process; metabolic process; nitrogen compound metabolic process; nucleobase, nucleoside and nucleotide metabolic process; nucleobase, nucleoside, nucleotide and nucleic acid metabolic process; nucleoside phosphate metabolic process; nucleotide metabolic process; purine nucleotide metabolic process

## References
PMID 9278503, PMID 7686882, PMID 8390989, PMID 16738553